RHEA:81007: N-methyl-3-methoxytyramine + S-adenosyl-L-methionine = N,N-dimethyl-3-methoxytyramine + S-adenosyl-L-homocysteine + H(+)

Left side:
- N-methyl-3-methoxytyramine [N-methyl-3-methoxytyraminium]: CHEBI:231773; formula C10H16NO2, charge 1; SMILES C[NH2+]CCc1ccc(O)c(OC)c1
- S-adenosyl-L-methionine [S-adenosyl-L-methionine zwitterion]: CHEBI:59789; formula C15H23N6O5S, charge 1; SMILES C[S+](CC[C@H]([NH3+])C(=O)[O-])C[C@H]1O[C@@H](n2cnc3c(N)ncnc32)[C@H](O)[C@@H]1O
Right side:
- N,N-dimethyl-3-methoxytyramine [N,N-dimethyl-3-methoxytyraminium]: CHEBI:231774; formula C11H18NO2, charge 1; SMILES COc1cc(CC[NH+](C)C)ccc1O
- S-adenosyl-L-homocysteine [S-adenosyl-L-homocysteine zwitterion]: CHEBI:57856; formula C14H20N6O5S, charge 0; SMILES Nc1ncnc2c1ncn2[C@@H]1O[C@H](CSCC[C@H]([NH3+])C(=O)[O-])[C@@H](O)[C@H]1O
- H(+) [hydron]: CHEBI:15378; formula H, charge 1; SMILES [H+]
Reaction SMILES (left to right): C[NH2+]CCC1=CC=C(O)C(OC)=C1.C[S+](CC[C@H]([NH3+])C(=O)[O-])C[C@H]1O[C@@H](N2C=NC3=C2N=CN=C3N)[C@H](O)[C@@H]1O>>COC1=CC(CC[NH+](C)C)=CC=C1O.NC1=NC=NC2=C1N=CN2[C@@H]1O[C@H](CSCC[C@H]([NH3+])C(=O)[O-])[C@@H](O)[C@H]1O.[H+]
Status: approved, chemically balanced.

Enzymes curated in Swiss-Prot (1 proteins, 1 organisms):
- Lophophora williamsii (Peyote) (Echinocactus williamsii): NMT1, Tyramine N-methyltransferase 1 (A0AA51VIL7; physiological direction left-to-right; experimental; PMID:38835170)

Literature: PMID:38835170
